A KEGG ortholog group

[Reactions catalysed]
- UDP-alpha-D-galactofuranose + Glycolipid 4 <=> UDP + Glycolipid 5 (R12080)

[Pathways]
- Arabinogalactan biosynthesis - Mycobacterium (map00572)
- Metabolic pathways (map01100)

[Modules]
- Galactofuranan biosynthesis, decaprenyl phosphate + UDP-GlcNAc (+ dTDP-Rha/UDP-Galf) => GL-5 (M00888)

[Functional classification]
- KEGG Orthology (KO) > Brite Hierarchies > Protein families: metabolism > Glycosyltransferases
- Enzymes > 2. Transferases > 2.4  Glycosyltransferases > 2.4.1  Hexosyltransferases > 2.4.1.288  this ortholog
- Glycosyltransferases > Polysaccharide > Bacterial polysaccharide (excluding LPS)
- Glycosyltransferase reactions [br08203.html] > Other reactions

Name of this ortholog: galactofuranosylgalactofuranosylrhamnosyl-N-acetylglucosaminyl-diphospho-decaprenol beta-1,5/1,6-galactofuranosyltransferase
KEGG ortholog K16650
Symbol: glft2
EC: 2.4.1.288

[Genes in model organisms]
- Mycobacterium tuberculosis H37Rv: glfT2

[Cross-references]
- COG: COG1216
- CAZy: GT2

[References]
- Wheatley RW et al. Tetrameric structure of the GlfT2 galactofuranosyltransferase reveals a scaffold for the assembly of mycobacterial Arabinogalactan. J Biol Chem 287:28132-43 (2012) doi:10.1074/jbc.M112.347484
